A KEGG ortholog group

Reactions catalysed
  Galactitol 1-phosphate + NAD+ <=> D-Tagatose 6-phosphate + NADH + H+ (R05571)

Pathways
  Galactose metabolism (map00052)
  Metabolic pathways (map01100)

Functional classification
  Enzymes > 1. Oxidoreductases > 1.1  Acting on the CH-OH group of donors > 1.1.1  With NAD+ or NADP+ as acceptor > 1.1.1.251  this ortholog

The ortholog described above: galactitol-1-phosphate 5-dehydrogenase
KEGG ortholog K00094
Symbol: gatD
EC: 1.1.1.251

Genes in model organisms
  Escherichia coli K-12 MG1655: gatD

Cross-references
  COG: COG1063
  GO: 0008868

References
  Nobelmann B and Lengeler JW. Sequence of the gat operon for galactitol utilization from a wild-type strain EC3132 of Escherichia coli. Biochim Biophys Acta 1262:69-72 (1995) PMID:7772602
